ModelSEED biochemistry: compounds

Leu-Val-Tyr-Ser tetrapeptide (cpd47519): formula C23H36N4O7, charge 0, mass 480.56; SMILES CC(C)C[C@H]([NH3+])C(=O)N[C@H](C(=O)N[C@@H](Cc1ccc(O)cc1)C(=O)N[C@@H](CO)C(=O)[O-])C(C)C; InChIKey HKDOZVOUSXCZJS-VJANTYMQSA-N; synonyms a cleaved synthetic tetradecapeptide renin; MetaCyc CPD-23970; reaction: Angiotensin I + Leu-Val-Tyr-Ser tetrapeptide => H2O + synthetic tetradecapeptide renin substrate (rxn60325)
angiotensin-1-4 (cpd47521): formula C24H39N8O7, charge 1, mass 552.629; SMILES CC(C)[C@H](NC(=O)[C@H](CCCNC(N)=[NH2+])NC(=O)[C@@H]([NH3+])CC(=O)[O-])C(=O)N[C@@H](Cc1ccc(O)cc1)C(N)=O; InChIKey PNJPZQRYITVNSV-DWRORGKVSA-O; synonyms Asp-Arg-Val-Tyr; angiotensin-(1-4); MetaCyc CPD-23976
opiorphin (cpd47522): synonyms Gln-Arg-Phe-Ser-Arg; L-glutaminyl-L-arginyl-L-phenylalanyl-L-seryl-L-arginine; MetaCyc CPD-25843
phytochelatin 4 (cpd47523): formula C34H49N9O18S4, charge -4, mass 1000.051; SMILES [NH3+][C@@H](CCC(=O)N[C@@H](CS)C(=O)N[C@@H](CCC(=O)N[C@@H](CS)C(=O)N[C@@H](CCC(=O)N[C@@H](CS)C(=O)N[C@@H](CCC(=O)N[C@@H](CS)C(=O)NCC(=O)[O-])C(=O)[O-])C(=O)[O-])C(=O)[O-])C(=O)[O-]; InChIKey RXJVIYXWFHKGJE-QKSWPAOXSA-J; synonyms (gamma-Glu-Cys)4-Gly; L-gamma-glutamyl-L-cysteinyl-L-gamma-glutamyl-L-cysteinyl-L-gamma-glutamyl-L-cysteinyl-L-gamma-glutamyl-L-cysteinylglycine; PC4; MetaCyc CPD-24348
phytochelatin 2 (cpd47524): formula C18H27N5O10S2, charge -2, mass 537.559; SMILES [NH3+][C@@H](CCC(=O)N[C@@H](CS)C(=O)N[C@@H](CCC(=O)N[C@@H](CS)C(=O)NCC(=O)[O-])C(=O)[O-])C(=O)[O-]; InChIKey CGZITCMVSSNQPE-NAKRPEOUSA-L; synonyms (gamma-Glu-Cys)2-Gly; L-gamma-glutamyl-L-cysteinyl-L-gamma-glutamyl-L-cysteinylglycine; PC2; MetaCyc CPD-24346
phytochelatin 3 (cpd47525): formula C26H38N7O14S3, charge -3, mass 768.805; SMILES [NH3+][C@@H](CCC(=O)N[C@@H](CS)C(=O)N[C@@H](CCC(=O)N[C@@H](CS)C(=O)N[C@@H](CCC(=O)N[C@@H](CS)C(=O)NCC(=O)[O-])C(=O)[O-])C(=O)[O-])C(=O)[O-]; InChIKey PCOMFCPXXQONPD-QNILMXGZSA-K; synonyms (gamma-Glu-Cys)3-Gly; L-gamma-glutamyl-L-cysteinyl-L-gamma-glutamyl-L-cysteinyl-L-gamma-glutamyl-L-cysteinylglycine; PC3; MetaCyc CPD-24347; reaction: H+ + Arsenite + phytochelatin 3 => 3 H2O + arsenic-phytochelatin 3 (rxn59793)
thioviridamide (cpd47526): formula C56H88N14O10S7, charge -4, mass 1346.858; SMILES CCC(C)[C@@H]1NC(=O)[C@@H](NC(=O)[C@H](C)N=C([S-])[C@H](C)N=C([S-])[C@H](C)N=C([S-])[C@H](C)N=C([S-])[C@H](CCSC)N=C([S-])[C@@H](NC(=O)C(C)(O)CC(C)=O)C(C)C)CS/C=C\NC(=O)C(C(O)c2c[n+](C)cn2C)NC(=O)[C@H](CC(C)C)NC(=O)[C@H](C)NC1=O; InChIKey TZZVQGHYMBASEV-YFHCOBSLSA-J; MetaCyc CPD-22806
prethioviridamide (cpd47528): formula C53H82N14O9S7, charge -4, mass 1288.779; SMILES CCC(C)[C@@H]1NC(=O)[C@@H](NC(=O)[C@H](C)N=C([S-])[C@H](C)N=C([S-])[C@H](C)N=C([S-])[C@H](C)N=C([S-])[C@H](CCSC)N=C([S-])[C@@H](NC(=O)C(C)=O)C(C)C)CS/C=C\NC(=O)C(C(O)c2c[n+](C)cn2C)NC(=O)[C@H](CC(C)C)NC(=O)[C@H](C)NC1=O; InChIKey RDEQQCJTITVUFM-BYFBBZEOSA-J; MetaCyc CPD-22807
darobactin (cpd47529): formula C47H56N11O12, charge 1, mass 966.018; SMILES NC(=O)C[C@@H]1NC(=O)[C@@H]([NH3+])Cc2c[nH]c3c(cccc23)O[C@@H]2c3c[nH]c4cc(ccc34)[C@H](CCC[NH3+])[C@@H](C(=O)N[C@@H](CO)C(=O)N[C@@H](Cc3ccccc3)C(=O)[O-])NC(=O)[C@H](CO)NC(=O)C2NC1=O; InChIKey HRMCRRLPTVSYHJ-CPGNCTABSA-O; MetaCyc CPD-23504
24-epicathasterone-3-O-sulfate (cpd47531): formula C28H47O6S, charge -1, mass 511.736; SMILES CC(C)[C@@H](C)C[C@H](O)[C@@H](C)[C@H]1CC[C@H]2[C@@H]3CC(=O)[C@H]4C[C@@H](OS(=O)(=O)[O-])CC[C@]4(C)[C@H]3CC[C@]12C; InChIKey PJFLQYKMDCABGN-FWIQQJMXSA-M; MetaCyc CPD-21811; reaction: 3-phosphoadenylylsulfate + 24-epicathasterone <=> Adenosine 3-5-bisphosphate + H+ + 24-epicathasterone-3-O-sulfate (rxn58038)
GDGT-5 (cpd47533): formula C86H164O6, charge 0, mass 1294.238; SMILES C.C[C@@H]1CCC[C@H]2CC[C@H](C2)[C@H](C)CCC[C@H](C)CC[C@@H](C)CCC[C@@H](C)[C@H]2CC[C@@H](CCC[C@@H](C)CCO[C@H](CO)COC[C@@H]3CC[C@@H](C3)[C@@H]3CC[C@@H](C3)[C@H](C)CCC[C@H](C)CC[C@@H](C)CCC[C@@H](C)[C@@H]3CC[C@H](CCC[C@@H](C)CCO[C@H](CO)COCC1)C3)C2; InChIKey XPKRXVMAZNDAGF-HSOOZTLRSA-N; synonyms caldarchaeol-5; MetaCyc CPD-25355
GDGT-2 (cpd47534): formula C86H168O6, charge 0, mass 1298.27; SMILES C[C@@H]1CCC[C@H](C)CCC[C@H](C)CC[C@@H](C)CCC[C@@H](C)C2CCC(CCC[C@@H](C)CCOC[C@@H](CO)OCC[C@H](C)CCC[C@H](C)CCC[C@H](C)CCC[C@H](C)CC[C@@H](C)CCC[C@@H](C)C3CCC(CCC[C@@H](C)CCOC[C@@H](CO)OCC[C@H](C)CCC1)C3)C2; InChIKey JCOGZAAACXPQJL-SCZMPCHOSA-N; synonyms caldarchaeol-2; MetaCyc CPD-25340; reaction: S-Adenosyl-L-methionine + GDGT-2 <=> S-Adenosyl-homocysteine + H+ + BDGT-2 (rxn57303)
GDGT-6 (cpd47535): formula C86H160O6, charge 0, mass 1290.206; SMILES C[C@@H]1CCC[C@H]2CC[C@H](C2)[C@H](C)CCC[C@H](C)CC[C@@H](C)CCC[C@@H](C)[C@H]2CC[C@H](C2)[C@H]2CC[C@@H](CCOC[C@@H](CO)OCC[C@H](C)CCC[C@@H]3CC[C@@H](C3)[C@H](C)CCC[C@H](C)CC[C@@H](C)CCC[C@@H](C)[C@@H]3CC[C@@H](C3)[C@@H]3CC[C@H](CCOC[C@@H](CO)OCC1)C3)C2; InChIKey OENCNCUQBWMLKS-KWYFNIOGSA-N; synonyms caldarchaeol-6; MetaCyc CPD-25356
GDGT-3 (cpd47536): formula C86H166O6, charge 0, mass 1296.254; SMILES C[C@@H]1CCC[C@H](C)CCC[C@H](C)CC[C@@H](C)CCC[C@@H](C)[C@@H]2CC[C@H](CCC[C@@H](C)CCOC[C@@H](CO)OCC[C@H](C)CCC[C@H]3CC[C@H](C3)[C@H](C)CCC[C@H](C)CC[C@@H](C)CCC[C@@H](C)[C@H]3CC[C@@H](CCC[C@@H](C)CCOC[C@@H](CO)OCC[C@H](C)CCC1)C3)C2; InChIKey QZAXLCNHFITADZ-PAZNXDJASA-N; synonyms caldarchaeol-3; MetaCyc CPD-25341
crenarchaeol (cpd47537): formula C86H162O6, charge 0, mass 1292.222; SMILES C[C@@H]1CCC[C@H]2CC[C@@H](C2)[C@H]2CCC[C@@](C)(CC[C@@H](C)CCC[C@@H](C)[C@H]3CC[C@H](CCC[C@@H](C)CCOC[C@@H](CO)OCC[C@H](C)CCC[C@H]4CC[C@@H](C4)[C@H](C)CCC[C@H](C)CC[C@@H](C)CCC[C@@H](C)[C@H]4CC[C@H](CCC[C@@H](C)CCO[C@H](CO)COCC1)C4)C3)C2; InChIKey YKCHATVPPNPTIS-BUPZCAMTSA-N; MetaCyc CPD-25326
GDGT-7 (cpd47538): formula C86H160O6, charge 0, mass 1290.206; SMILES C.C[C@@H]1CCC[C@H]2CC[C@H](C2)[C@H](C)CCC[C@H](C)CC[C@@H](C)CCC[C@@H](C)[C@H]2CC[C@H](C2)[C@H]2CC[C@@H](COC[C@@H](CO)OCC[C@@H]3CC[C@@H](C3)[C@@H]3CC[C@@H](C3)[C@H](C)CCC[C@H](C)CC[C@@H](C)CCC[C@@H](C)[C@@H]3CC[C@@H](C3)[C@@H]3CC[C@H](CCOC[C@@H](CO)OCC1)C3)C2; InChIKey WWHLBBIQHOPFFN-LUZGWFONSA-N; synonyms caldarchaeol-7; MetaCyc CPD-25359
GDGT-4 (cpd47539): formula C86H164O6, charge 0, mass 1294.238; SMILES C[C@@H]1CCC[C@H]2CC[C@H](C2)[C@H](C)CCC[C@H](C)CC[C@@H](C)CCC[C@@H](C)[C@H]2CC[C@@H](CCC[C@@H](C)CCO[C@H](CO)COCC[C@H](C)CCC[C@@H]3CC[C@@H](C3)[C@H](C)CCC[C@H](C)CC[C@@H](C)CCC[C@@H](C)[C@@H]3CC[C@H](CCC[C@@H](C)CCO[C@H](CO)COCC1)C3)C2; InChIKey WYYONTFWKPEHQZ-OXBUETOISA-N; synonyms caldarchaeol-4; MetaCyc CPD-25342
GDGT-1 (cpd47540): formula C86H170O6, charge 0, mass 1300.285; SMILES C[C@@H]1CCC[C@H](C)CCC[C@H](C)CC[C@@H](C)CCC[C@@H](C)CCC[C@@H](C)CCC[C@@H](C)CCO[C@H](CO)COCC[C@H](C)CCCC2CCC(C2)[C@H](C)CCC[C@H](C)CC[C@@H](C)CCC[C@@H](C)CCC[C@@H](C)CCC[C@@H](C)CCO[C@H](CO)COCC[C@H](C)CCC1; InChIKey YDYPETACTKUARL-UWBYRVCGSA-N; synonyms caldarchaeol-1; MetaCyc CPD-25339; reaction: S-Adenosyl-L-methionine + GDGT-1 <=> S-Adenosyl-homocysteine + H+ + BDGT-1 (rxn59486)
GDGT-8 (cpd47541): formula C86H158O6, charge 0, mass 1288.19; SMILES C.C[C@H]1CCC[C@@H](C)[C@@H]2CC[C@@H](C2)[C@@H]2CC[C@H](CCOC[C@@H](CO)OCC[C@H]3CC[C@H](C3)[C@H]3CC[C@H](C3)[C@H](C)CCC[C@H](C)CC[C@@H](C)CCC[C@@H](C)[C@H]3CC[C@H](C3)[C@H]3CC[C@@H](COC[C@@H](CO)OCC[C@@H]4CC[C@@H](C4)[C@@H]4CC[C@@H](C4)[C@H](C)CCC[C@H](C)CC1)C3)C2; InChIKey YPOLQGFYBOGYBO-KMSIUWAESA-N; synonyms caldarchaeol-8; MetaCyc CPD-25361
13,16-dimethyloctacosane/5,13,16-trimethyloctacosane branched tetraether (cpd47542): formula C67H134O6, charge 0, mass 1035.792; SMILES CC1CCCCCCCC(C)CCC(C)CCCCCCCCCCCCO[C@@H](CO)COCCCCCCCCCCCCC(C)CCC(C)CCCCCCCCCCCCO[C@@H](CO)COCCCC1; InChIKey FCKNFGFFSHPRFD-UHFFFAOYSA-N; MetaCyc CPD-25353
ralfuranone B (cpd47543): formula C17H14O3, charge 0, mass 266.296; SMILES O=C1OCC(c2ccccc2)=C1C(O)c1ccccc1; InChIKey MIYFJCIRAHGELB-UHFFFAOYSA-N; MetaCyc CPD-24467
ralfuranone K (cpd47544): formula C17H11O4, charge -1, mass 279.271; SMILES O=C(c1ccccc1)c1c([O-])oc(O)c1-c1ccccc1; InChIKey QQNVVOBQOGBXAQ-UHFFFAOYSA-M; MetaCyc CPD-24464
N-(2-hydroxytetracosanoyl)-(6R)-6-hydroxysphingosine (cpd47545): formula C42H83NO5, charge 0, mass 682.121; SMILES CCCCCCCCCCCCCCCCCCCCCCC(O)C(=O)N[C@@H](CO)[C@H](O)/C=C/[C@H](O)CCCCCCCCCCCC; InChIKey GBGUSZWBYGKEBA-LIBUACOKSA-N; MetaCyc CPD-21998
N-(tetracosanoyl)-(6R)-6-hydroxysphingosine (cpd47546): formula C42H85NO4, charge 0, mass 668.138; SMILES CCCCCCCCCCCCCCCCCCCCCCCC(=O)N[C@@H](CO)[C@H](O)CC[C@H](O)CCCCCCCCCCCC; InChIKey MRQKFXGELAJHMT-RJBDQUNGSA-N; MetaCyc CPD-21999
4-methyl-2-oxobutyrolactone (cpd47548): formula C5H6O3, charge 0, mass 114.101; SMILES CC1CC(=O)C(=O)O1; InChIKey NVZISLHGQBFBLS-UHFFFAOYSA-N; MetaCyc CPD-24558; reaction: H2O + 4-methyl-2-oxobutyrolactone <=> H+ + 4-Hydroxy-2-oxovalerate (rxn57593)
ralfuranone L (cpd47549): formula C17H16O2, charge 0, mass 252.312; SMILES O=C1OCC(c2ccccc2)C1Cc1ccccc1; InChIKey FFDCSQPPKHBZTI-UHFFFAOYSA-N; MetaCyc CPD-24465
ralfuranone I (cpd47550): formula C18H11O4, charge -1, mass 291.282; SMILES O=C([O-])C1=C(c2ccccc2)/C(=C/c2ccccc2)C(=O)O1; InChIKey HXJRAGITJNXHBB-KAMYIIQDSA-M; synonyms 4-benzylidene-5-oxo-3-phenylfuran-2-carboxylic acid; MetaCyc CPD-24454
gamma-valerolactone (cpd47551): formula C5H8O2, charge 0, mass 100.117; SMILES CC1CCC(=O)O1; InChIKey GAEKPEKOJKCEMS-UHFFFAOYSA-N; synonyms 4-hydroxypentanoic acid lactone; 4-hydroxyvaleric acid lactone; 4-methyl-gamma-butyrolactone; 4-pentanolide; 4-valerolactone; 5-methyldihydrofuran-2(3H)-one; MetaCyc CPD-22308
ralfuranone A (cpd47552): formula C10H8O2, charge 0, mass 160.172; SMILES O=C1C=C(c2ccccc2)CO1; InChIKey HJJHMYDTEVUBHZ-UHFFFAOYSA-N; MetaCyc CPD-24466
ralfuranone J (cpd47553): formula C17H14O4, charge 0, mass 282.295; SMILES Oc1oc(O)c(C(O)c2ccccc2)c1-c1ccccc1; InChIKey AGLCYJLLMYMXGB-UHFFFAOYSA-N; MetaCyc CPD-24455
(R)-dihydroformononetin (cpd47555): formula C16H14O4, charge 0, mass 270.284; SMILES COc1ccc([C@@H]2COc3cc(O)ccc3C2=O)cc1; InChIKey INYISIYHXQDCPK-AWEZNQCLSA-N; MetaCyc CPD-24421; reaction: NADP + (R)-dihydroformononetin <=> NADPH + 2 H+ + Formononetin (rxn60227)
(S)-dihydroformononetin (cpd47557): formula C16H14O4, charge 0, mass 270.284; SMILES COc1ccc([C@H]2COc3cc(O)ccc3C2=O)cc1; InChIKey INYISIYHXQDCPK-CQSZACIVSA-N; MetaCyc CPD-24422
(R)-dihydrogenistein (cpd47558): formula C15H12O5, charge 0, mass 271.249; SMILES O=C1c2c(O)cc(O)cc2OC[C@H]1c1ccc(O)cc1; InChIKey UQGVUYNHDKMLSE-NSHDSACASA-N; MetaCyc CPD-24415; reaction: NADP + (R)-dihydrogenistein <=> NADPH + 2 H+ + Genistein (rxn57675)
(S)-dihydrogenistein (cpd47559): formula C15H12O5, charge 0, mass 271.249; SMILES O=C1c2c(O)cc(O)cc2OC[C@@H]1c1ccc(O)cc1; InChIKey UQGVUYNHDKMLSE-LLVKDONJSA-N; MetaCyc CPD-24416
N-[(1R)-1-carboxyethyl]-L-methionine (cpd47562): formula C8H14NO4S, charge -1, mass 220.263; SMILES CSCC[C@H]([NH2+][C@H](C)C(=O)[O-])C(=O)[O-]; InChIKey FBAHJDMPCMAQDG-RITPCOANSA-M; MetaCyc CPD-25452
N-[(1R)-1-carboxyethyl]-L-phenylalanine (cpd47563): formula C12H20NO4, charge -1, mass 242.294; SMILES C[C@@H]([NH2+][C@@H](CC1CCCCC1)C(=O)[O-])C(=O)[O-]; InChIKey PTCATLFBPLNPAH-SCZZXKLOSA-M; MetaCyc CPD-25453
2-methylglutarate (cpd47564): formula C6H8O4, charge -2, mass 144.127; SMILES CC(CCC(=O)[O-])C(=O)[O-]; InChIKey AQYCMVICBNBXNA-UHFFFAOYSA-L; synonyms 2-methylglutaric acid; 2-methylpentanedioate; alpha-methylglutaric acid; MetaCyc CPD-25851
bis(sec-butylsulfanyl)phosphinate (cpd47565): formula C8H18O2PS2, charge -1, mass 241.323; SMILES CCC(C)SP(=O)([O-])SC(C)CC; InChIKey CTSZRDMRQMEDBU-UHFFFAOYSA-M; MetaCyc CPD-22352; reaction: H2O + Cadusafos <=> H+ + Ethanol + bis(sec-butylsulfanyl)phosphinate (rxn60401)
trans-2-octene (cpd47569): formula C8H16, charge 0, mass 112.214; SMILES C/C=C/CCCCC; InChIKey ILPBINAXDRFYPL-HWKANZROSA-N; synonyms (2E)-oct-2-ene; (E)-2-octene; MetaCyc CPD-23213
(8S)-HPODE (cpd47571): formula C18H31O4, charge -1, mass 311.44; SMILES CCCCC/C=C\C/C=C\[C@H](CCCCCCC(=O)[O-])OO; InChIKey RGJSGXNKRWWCOQ-VEPOBDBYSA-M; synonyms (8S,9Z,12Z)-8-hydroperoxy-9,12-octadecadienoate; (8S,9Z,12Z)-8-hydroperoxyoctadeca-9,12-dienoate; MetaCyc CPD-24619